Curated model of A. baumannii ATCC 19606 (BioModels MODEL2406250008): Benzoate degradation; rn01100 Metabolic pathways; rn01120 Microbial metabolism in diverse environments
Organism: Acinetobacter baumannii ATCC 19606 = CIP 70.34 = JCM 6841
1 reaction and 6 genes.

1. Succinyl-CoA:3-oxoadipate CoA-transferase, EC 2.8.3.6
   Succinyl-CoA + 3-Oxoadipate <-> Succinate + 3-Oxoadipyl-CoA  (cytoplasm)
   Genes: PROKKA_03731 and PROKKA_02783 and PROKKA_02740 and PROKKA_02741 and PROKKA_02784 and PROKKA_03732